Text mining of the figure suggests these Homo sapiens genes: ACTN3, MAGI2, ACTN4, ACTN1, MAL, CASK, FYN, NCK1, ACTN2, NCK2, NPHS1, PIK3CA, PIK3R2, PIK3R1, CD2AP, WASL

Caption: Nephrin Interactions is an example of a top-ranked light pathway, defined as a pathway highly covered with HNSCC mutations (~100%) and frequently mutated in the patient cohort (36%). Nodes in green are genes mutated in the GDC HNSCC cohort and nodes in yellow are mutated in the cohort as well annotated as targets for cancer drugs in the Cancer Targetome. Drugs are indicated by red diamonds and represent FDA-approved cancer drugs with targets in this pathway. For drug-target interactions shown here, we required supporting binding assay evidence to be <1000nM.
Paper: Illuminating biological pathways for drug targeting in head and neck squamous cell carcinoma. Gabrielle Choonoo, et al. PLoS One. 2019;14(10):e0223639. PMC6785123, F5
Pathway figure: Illuminating biological pathways for drug targeting in head and neck squamous cell carcinoma
